Type: synthetic organic

Targets:
activin A receptor type 1 [ACVR1] (inhibitor, inhibition, non-selective; pIC50 7.3; human; PMID 23639540)
activin A receptor type IL [ACVRL1] (inhibitor, inhibition, non-selective; pIC50 7.4; human; PMID 23639540)
AMP kinase (inhibitor, inhibition; pIC50 7.4; human; PMID 23639540)
bone morphogenetic protein receptor type 2 [BMPR2] (inhibitor, inhibition, non-selective; pIC50 7.8; human; PMID 23639540)
bone morphogenetic protein receptor type IA [BMPR1A] (inhibitor, inhibition, non-selective; pIC50 8.0; human; PMID 23639540)
bone morphogenetic protein receptor type IB [BMPR1B] (inhibitor, inhibition, non-selective; pIC50 7.2; human; PMID 23639540)
kinase insert domain receptor [KDR] (inhibitor, inhibition, non-selective; pIC50 8.8; human; PMID 23639540)
transforming growth factor beta receptor 2 [TGFBR2] (inhibitor, inhibition, non-selective; pIC50 8.9; human; PMID 23639540)

Ligand: compound 13a [PMID: 23639540]